# zeaxanthin epoxidase
KEGG ortholog K09838
Symbol: ZEP, ABA1
EC: 1.14.15.21

Reactions catalysed:
Zeaxanthin + 2 Reduced ferredoxin + 2 H+ + Oxygen <=> Antheraxanthin + 2 Oxidized ferredoxin + H2O (R06946)
Antheraxanthin + 2 Reduced ferredoxin + 2 H+ + Oxygen <=> Violaxanthin + 2 Oxidized ferredoxin + H2O (R06947)
Zeaxanthin + 4 Reduced ferredoxin + 4 H+ + 2 Oxygen <=> Violaxanthin + 4 Oxidized ferredoxin + 2 H2O (R10070)

Pathways:
Carotenoid biosynthesis (map00906)
Metabolic pathways (map01100)
Biosynthesis of secondary metabolites (map01110)

Modules:
Xanthophyll cycle (M01046)

Functional classification:
Enzymes > 1. Oxidoreductases > 1.14  Acting on paired donors, with incorporation or reduction of molecular oxygen > 1.14.15  With reduced iron-sulfur protein as one donor, and incorporation of one atom of oxygen into the other donor > 1.14.15.21  zeaxanthin epoxidase

Genes in model organisms:
Arabidopsis thaliana (thale cress): ABA1
Oryza sativa japonica (Japanese rice): ABA1

Cross-references:
GO: 0009540

References:
Park HY et al. Overexpression of Arabidopsis ZEP enhances tolerance to osmotic stress. Biochem Biophys Res Commun 375:80-5 (2008) doi:10.1016/j.bbrc.2008.07.128
Barrero JM et al. The ABA1 gene and carotenoid biosynthesis are required for late skotomorphogenic growth in Arabidopsis thaliana. Plant Cell Environ 31:227-34 (2008) doi:10.1111/j.1365-3040.2007.01759.x
